MNXR101845: Beta-N-acetylhexosaminidase A, lysosomal

Reaction: N-acetyl-D-glucosamine + sulfate + Keratan sulfate I, degradation product 38 = Keratan sulfate I, degradation product 36 + 2 H2O
Not balanced or not checked.
Compounds:
- N-acetyl-D-glucosamine (MNXM1105935; chebi:506227), C8H15NO6, charge 0, SMILES CC(=O)N[C@H]1C(O)O[C@H](CO)[C@@H](O)[C@@H]1O
- sulfate (MNXM58; chebi:16189), O4S, charge -2, SMILES O=S(=O)([O-])[O-]
- Keratan sulfate I, degradation product 38 (MNXM8803; biggM:ksi_deg38)
- Keratan sulfate I, degradation product 36 (MNXM8802; biggM:ksi_deg36)
- H2O (WATER; mnx:WATER), H2O, charge 0, SMILES [H]O[H]

The same reaction in each source database:
- BiGG NACHEXA19ly (Beta-N-acetylhexosaminidase A, lysosomal): N-Acetyl-D-glucosamine + H+ + Keratan sulfate I, degradation product 38 + Sulfate = 2 H2O H2O + Keratan sulfate I, degradation product 36
